Category: neurexin
Organism: Homo sapiens
Source: HGNC, functional category of intercellular communication
Parent category: cell adhesion

Members (3):
- NRXN1, NRXN2, NRXN3